DUMP biosynthesis in Escherichia coli O45:K1 (strain S88 / ExPEC)

Class: Pyrimidine metabolism

Sub-pathway: dUMP from dCTP (dUTP route)
Step 1 of 2: dCTP deaminase, gene dcd (ECS88_2164), UniProt B7ME78, EC 3.5.4.13
  dCTP + H2O + H(+) = dUTP + NH4(+) [RHEA:22680]
  Evidence for the pathway: by sequence model
Step 2 of 2: Deoxyuridine 5'-triphosphate nucleotidohydrolase, gene dut (ECS88_4054), UniProt B7MFK1, EC 3.6.1.23
  dUTP + H2O = dUMP + diphosphate + H(+) [RHEA:10248]
  Cofactors: Mg(2+)
  Evidence for the pathway: by sequence model
